Pathway: chorismate biosynthesis
Organism: Prochlorococcus marinus (strain MIT 9313)

Class: Metabolic intermediate biosynthesis

Sub-pathway: chorismate from D-erythrose 4-phosphate and phosphoenolpyruvate
Step 2 of 7: 3-dehydroquinate synthase, gene aroB (PMT_0667), UniProt Q7V7S1, EC 4.2.3.4
  7-phospho-2-dehydro-3-deoxy-D-arabino-heptonate = 3-dehydroquinate + phosphate [RHEA:21968]
  Cofactors: NAD(+), Co(2+), Zn(2+)
  Location: Cytoplasm
  Evidence for the pathway: by sequence model
Step 3 of 7: 3-dehydroquinate dehydratase, gene aroQ (PMT_0195), UniProt Q7V8X7, EC 4.2.1.10
  3-dehydroquinate = 3-dehydroshikimate + H2O [RHEA:21096]
  Function: Catalyzes a trans-dehydration via an enolate intermediate.
  Evidence for the pathway: by sequence model
Step 5 of 7: Shikimate kinase, gene aroK (PMT_0163), UniProt Q7V904, EC 2.7.1.71
  shikimate + ATP = 3-phosphoshikimate + ADP + H(+) [RHEA:13121]
  Cofactors: Mg(2+)
  Location: Cytoplasm
  Evidence for the pathway: by sequence model
Step 6 of 7: 3-phosphoshikimate 1-carboxyvinyltransferase, gene aroA (PMT_0398), UniProt Q7V8F4, EC 2.5.1.19
  3-phosphoshikimate + phosphoenolpyruvate => 5-O-(1-carboxyvinyl)-3-phosphoshikimate + phosphate [RHEA:21256]
  Location: Cytoplasm
  Function: Catalyzes the transfer of the enolpyruvyl moiety of phosphoenolpyruvate (PEP) to the 5-hydroxyl of shikimate-3-phosphate (S3P) to produce enolpyruvyl shikimate-3-phosphate and inorganic phosphate.
  Evidence for the pathway: by sequence model
Step 7 of 7: Chorismate synthase, gene aroC (PMT_1795), UniProt Q7V4Y9, EC 4.2.3.5
  5-O-(1-carboxyvinyl)-3-phosphoshikimate = chorismate + phosphate [RHEA:21020]
  Cofactors: FMNH2
  Function: Catalyzes the anti-1,4-elimination of the C-3 phosphate and the C-6 proR hydrogen from 5-enolpyruvylshikimate-3-phosphate (EPSP) to yield chorismate, which is the branch point compound that serves as the starting substrate for the three terminal pathways of aromatic amino acid biosynthesis. This reaction introduces a second double bond into the aromatic ring system.
  Evidence for the pathway: by sequence model
